# Lysine - Bacillales

Organism: Bacillales
Source: RegPrecise 3
Regulator type: RNA regulatory element
Genomes: Bacillus clausii KSM-K16 (2 genes); Oceanobacillus iheyensis HTE831 (2 genes); Bacillus subtilis subsp. subtilis str. 168 (2 genes); Bacillus cereus ATCC 14579 (4 genes); Geobacillus kaustophilus HTA426 (1 genes); Bacillus halodurans C-125 (4 genes); Bacillus licheniformis DSM 13 (2 genes); Bacillus pumilus SAFR-032 (2 genes); Paenibacillus sp. JDR-2 (1 genes); Bacillus amyloliquefaciens FZB42 (2 genes); Anoxybacillus flavithermus WK1 (1 genes)

Regulated gene orthologs, most conserved first:
- yvsH (Putative lysine permease): 7 of 11 genomes (BSU33330, BC0865, GK0962, BLi03522, BPUM_2995, RBAM_030450, Aflv_1989)
- lysC (Aspartokinase (EC 2.7.2.4)): 6 of 11 genomes (BSU28470, BC1748, BH3096, BLi02996, BPUM_2505, RBAM_025540)
- lysW (Predicted lysine transporter, NhaC family): 3 of 11 genomes (ABC2952, OB2369, BH3449)
- dapA (Dihydrodipicolinate synthase (EC 4.2.1.52)): 3 of 11 genomes (ABC2030, OB1708, BH1742)
- lysP (Lysine-specific permease): 2 of 11 genomes (BC3052, Pjdr2_2916)
- lysA (Diaminopimelate decarboxylase (EC 4.1.1.20)): 2 of 11 genomes (BC1419, BH1544)

Biological process: Lysine biosynthesis
Effector: Lysine
Regulator family: RF00168
